Protein: GRIN2B (glutamate ionotropic receptor NMDA type subunit 2B)
Species: Homo sapiens
Database: PhosphoSitePlus regulatory sites
Protein type: Channel, calcium; Channel, ligand-gated; Membrane protein, integral; Membrane protein, multi-pass
UniProt: Q13224

Modified sites with a known effect (7):
- K1082 ubiquitylation: GNAAKRRkQQYKDSL | function: ubiquitination | note: synaptic dysfunction of AD through ubiquitinating NMDAR2B K1082 | PMID 38012808
- S1166 phosphorylation: SDDFKRDsVSGGGPC | domain NMDAR2_C | function: activity, induced | note: NMDAR potentiation and Ca2+ signaling in spines | PMID 24431445
- Y1252 phosphorylation: CKKAGNLyDISEDNS | domain NMDAR2_C | process: carcinogenesis, induced; cell motility, induced | PMID 36139568
- S1303 phosphorylation: NKLRRQHsYDTFVDL | domain NMDAR2_C | function: activity, induced; receptor desensitization, inhibited; molecular association, regulation; phosphorylation | protein binding: CAMK2A (induced); CAMK2A (disrupted); DAPK1 (induced) | PMID 19453375; 21423658; 21768120; 25434386; 27998718; 28614711
- S1323 phosphorylation: ALAPRSVsLKDKGRF | domain NMDAR2_C | function: activity, induced | note: Phosphorylation increased receptor mechanosensitivity-neuronal stretch sensitivity | PMID 22179603
- S1415 phosphorylation: QPTVAGAsKARPDFR | domain NMDAR2_C | function: activity, induced | PMID 34252035
- Y1474 phosphorylation: GSSNGHVyEKLSSIE | domain NMDAR2_C | process: carcinogenesis, induced; cell motility, induced | PMID 36139568
